# MYB46 regulon

Organism: Arabidopsis thaliana
Source: ATRM (Arabidopsis Transcriptional Regulatory Map)

Activated targets (4):
- MYB58 (AT1G16490), myb domain protein 58: PMID 19122102
- KNAT7 (AT1G62990), homeobox knotted-like protein: PMID 17890373
- MYB63 (AT1G79180), myb domain protein 63: PMID 19122102
- MYB85 (AT4G22680), myb domain protein 85: PMID 17890373

Regulator gene: AT5G12870, myb domain protein 46
